Organism: Homo sapiens

Regulation collected from pathway and interaction resources:
- PDGFRB (Platelet-derived growth factor receptor beta) acts on [this gene product] [CellCall, HPRD, PhosphoPoint, Wang; PMID 14514732]
- Signalling regulators without a cited paper, each activates [this gene product]: BLK, FGR, FYN, HCK, LCK, LYN, PLAU, PLAUR, PTPN2, SRC, YES1 [Wang]
- Signalling regulators without a cited paper, each inhibits [this gene product]: PTPN1 [Wang]; SPARC [CellChatDB-cofactors]
- ETS1 (Protein C-ets-1) induces transcription of [this gene product] [ExTRI, NTNU.Curated; PMID 16189269]
- hsa-miR-429 targets the mRNA of [this gene product] [miRTarBase; PMID 35509844]
- Small molecules without a cited paper, each acts on [this gene product]: 5329102 [CancerDrugsDB]

Intercellular roles and location: extracellular, intracellular, ligand, secreted
SignaLink pathways: Receptor tyrosine kinase

Target: PDGFD
Identifier: Q9GZP0
Protein name: Platelet-derived growth factor D